GT1b (cpd03660) in ModelSEED biochemistry

formula C78H127N5O47R, charge -3, mass 1886.0; SMILES *C(=O)N[C@@H](CO[C@@H]1O[C@H](CO)[C@@H](O[C@@H]2O[C@H](CO)[C@H](O[C@@H]3O[C@H](CO)[C@H](O)[C@H](O[C@@H]4O[C@H](CO)[C@H](O)[C@H](O[C@]5(C(=O)[O-])C[C@H](O)[C@@H](NC(C)=O)[C@H]([C@H](O)[C@H](O)CO)O5)[C@H]4O)[C@H]3NC(C)=O)[C@H](O[C@]3(C(=O)[O-])C[C@H](O)[C@@H](NC(C)=O)[C@H]([C@H](O)[C@@H](CO)O[C@]4(C(=O)[O-])C[C@H](O)[C@@H](NC(C)=O)[C@H]([C@H](O)[C@H](O)CO)O4)O3)[C@H]2O)[C@H](O)[C@H]1O)[C@H](O)/C=C/CCCCCCCCCCCCC

Synonyms: Ganglioside GT1b(3-); Ganglioside-GT1b; IV3Neu5AcII3(Neu5Ac)2Gg4Cer; Neu5Ac-alpha2->3Gal-beta1->3GalNAc-beta1->4(Neu5Ac-alpha2->8Neu5Ac- alpha2->3)Gal-beta1->4Glc-beta1->1'Cer; Neu5Ac-alpha2->3Gal-beta1->3GalNAc-beta1->4(Neu5Ac-alpha2->8Neu5Ac- alpha2->3)LacCer; Neu5Ac-alpha2->3Gal-beta1->3GalNAc-beta1->4(Neu5Ac-alpha2->8Neu5Ac-alpha2->3)Gal-beta1->4Glc-beta1->1'Cer; Neu5Ac-alpha2->3Gal-beta1->3GalNAc-beta1->4(Neu5Ac-alpha2->8Neu5Ac-alpha2->3)LacCer; a ganglioside GT1b

KEGG C06140, G00116, G01804; MetaCyc Ganglioside-GT1b; ChEBI 78452

Formed in:
- CMP-N-acetylneuraminate + GD1a <=> CMP + H+ + GT1b (rxn03185, EC 2.4.99.8)
- CMP-N-acetylneuraminate + GD1b <=> CMP + H+ + GT1b (rxn03466, EC 2.4.99.2, 2.4.99.4)
Consumed in:
- CMP-N-acetylneuraminate + GT1b <=> CMP + H+ + GQ1 (rxn03464, EC 2.4.99.-)
- Neu5Ac + GT1b <=> H2O + GQ1 (rxn03465, EC 3.2.1.18)
- H2O + GT1b <=> Neu5Ac + GD1b (rxn03467, EC 3.2.1.18)
- GT1b + N-Acetyl-alpha-neuraminate <=> H2O + GQ1 (rxn15515, EC 3.2.1.18)
- GT1b + N-Acetyl-beta-neuraminate <=> H2O + GQ1 (rxn15516, EC 3.2.1.18)
- H2O + GT1b <=> GD1b + N-Acetyl-alpha-neuraminate (rxn15517, EC 3.2.1.18)
- H2O + GT1b <=> GD1b + N-Acetyl-beta-neuraminate (rxn15518, EC 3.2.1.18)
- CMP-N-acetylneuraminate + GT1b <=> CMP + GQ1b (rxn39549)
- CMP-N-acetylneuraminate + GT1b <=> CMP + GQ1balpha (rxn39550)
- Neu5Ac + GT1b <=> H2O + GQ1b (rxn39584)
- CMP-N-acetylneuraminate + GT1b <=> CMP + H+ + ganglioside GQ1b alpha (d18:1(4E)) (rxn51468)